TPM3 (tropomyosin 3)
Signalling relations curated in SPIKE. Organism: Homo sapiens.

Member of: Tropomyosins (family)
Interacts with: PHLDA3 (IP) [PMID 17353931]; IKBKE (Y2H) [PMID 14743216, 17145710]; CAMSAP2 (IP) [PMID 16713569]; SMAD3 [PMID 15527767]; TFPT (IP) [PMID 16189514]; MCC (Y2H) [PMID 17145710, 17353931]; PTPRU [PMID 19167335]; HLA-B (Y2H) [PMID 17145710]; VDAC1 (Y2H) [PMID 17145710]; EIF1B (Y2H) [PMID 17145710]; FTSJ1 (Y2H) [PMID 17145710]; EIF4A2 (IP) [PMID 17353931]; PTPRJ [PMID 19167335]; PTPRB [PMID 19167335]; HSP90AB1 (Y2H) [PMID 16263121, 17145710]; CHUK (Y2H) [PMID 14743216, 17145710]; RIPK3 (Y2H) [PMID 14743216, 17145710]; CNN1 (IP) [PMID 16189514]; PTPN22 [PMID 19167335]; BCAR3 (Y2H) [PMID 17145710]; CFTR (Y2H) [PMID 17145710]; ACTB (IP) [PMID 16189514]; PTPRG [PMID 19167335]; PTPN12 [PMID 19167335]; PTPRC [PMID 19167335]
Interacts with: EIF6 (Y2H) [PMID 17145710]